A lipid-related gene of Arabidopsis thaliana (LIPID MAPS Proteome Database).

EC Number: 2.3.1.-
Catalytic Activity: Lipoyl-[acyl-carrier-protein] + apo-protein = holo-protein + acyl-carrier-protein.
Function: Catalyzes the transfer of the endogenously synthesized lipoate to apoproteins, creating an amide linkage that joins the free carboxyl group of lipoic acid to the epsilon-amino group of a specific lysine residue in lipoate-dependent enzymes. Utilizes lipoyl-acyl-carrier-protein as a source of lipoyl groups, although octanoyl groups from octanoyl-ACP can also be transferred to the lipoyl domain of apoproteins. {ECO:0000269 PubMed:11602263}.
Pathway: Protein modification; protein lipoylation via endogenous pathway.
Similarity: Belongs to the LipB family. {ECO:0000305}.
Similarity: Contains 1 BPL/LPL catalytic domain. {ECO:0000255 PROSITE-ProRule:PRU01067}.
Subcellular Location: Plastid, chloroplast {ECO:0000269 PubMed:11602263}.
Tissue Specificity: Expressed in roots, leaves and flowers. {ECO:0000269 PubMed:11602263}.
KEGG pathways: Lipoic acid metabolism; Metabolic pathways
BioCyc pathways: lipoate biosynthesis and incorporation I
GO function: octanoyltransferase activity (IEA)
GO process: cellular protein modification process (IEA); lipoate biosynthetic process (IEA)
GO component: chloroplast (IEA)
Domains: Biotin/lipoate A/B protein ligase; Octanoyltransferase; Octanoyltransferase, conserved site

This is AT4G31050, Biotin/lipoate A/B protein ligase family (Arabidopsis thaliana).